MNXR168972: 1-hydroxy-2-isopentenylcarotenoid 3,4-desaturase

Reaction: AH2 (MNXM1105763) + isopentenyldehydrorhodopin (MNXM149087) = dihydroisopentenyldehydrorhodopin (MNXM149031) + A (MNXM35)
Not balanced or not checked.
Compounds:
- AH2 (MNXM1105763; chebi:17499), H4*, charge 0, SMILES [H][*]([H])([H])[H]
- isopentenyldehydrorhodopin (MNXM149087; chebi:87162), C45H64O, charge 0, SMILES CC(C)=CCC/C(C)=C/C=C/C(C)=C/C=C/C(C)=C/C=C/C=C(C)/C=C/C=C(C)/C=C/C=C(C)/C=C/[C@H](CC=C(C)C)C(C)(C)O
- dihydroisopentenyldehydrorhodopin (MNXM149031; chebi:87163), C45H66O, charge 0, SMILES CC(C)=CCC/C(C)=C/C=C/C(C)=C/C=C/C(C)=C/C=C/C=C(C)/C=C/C=C(C)/C=C/C=C(\C)CC[C@H](CC=C(C)C)C(C)(C)O
- A (MNXM35; chebi:13193), H4*, charge 0, SMILES [H][*]([H])([H])[H]
EC numbers: 1.3.99.37 (1-hydroxy-2-isopentenylcarotenoid 3,4-desaturase)

The same reaction in each source database:
- Rhea 46968: dihydroisopentenyldehydrorhodopin + A = isopentenyldehydrorhodopin + AH2
